Pathway figure: Regularity of Toll-Like Receptors in Bovine Mammary Epithelial Cells Induced by Mycoplasma bovis
Paper: Regularity of Toll-Like Receptors in Bovine Mammary Epithelial Cells Induced by Mycoplasma bovis. Jinghan Yang, et al. Front Vet Sci. 2022;9:846700. PMC9021453, F6
Automatic matches of the figure's words to Homo sapiens gene names (unchecked): MYD88, TLR6, IRF3, IRF7

Caption: TLRs signaling pathway induced by M. bovis infected BMECs. The green stars indicate M. bovis. The red (TLR1/2/6/3/9; TRIF/IRF3/c-Jun/P-P65; IL-6/IL-8/TNF-α) in the figure indicates that the expression level increased. The gray (TLR4/5/10/7) indicates that they have no effect during M. bovis infection. The dark gray (P-IκBα) indicates that expression decreased during M. bovis infection.
